integrin α2β1
Class: catalytic receptor
Family: Integrins
Subunits: integrin, alpha 2 subunit (CD49B, alpha 2 subunit of VLA-2 receptor)|integrin, beta 1 subunit (fibronectin receptor, beta polypeptide, antigen CD29 includes MDF2, MSK12)

Ligands:
1. BTT-3033 (inhibitor, inhibition; human; PMID 23132859)
2. TCI15 (inhibitor, inhibition; pIC50 7.9; human; PMID 19141632)